Organism: Thermococcus onnurineus (strain NA1)

Member: 4-phosphopantoate--beta-alanine ligase, gene TON_1374, UniProt B6YXQ1, EC 6.3.2.36
  (R)-4-phosphopantoate + beta-alanine + ATP = (R)-4'-phosphopantothenate + AMP + diphosphate + H(+) [RHEA:27930]
  Evidence for the pathway: by sequence model
Member: GTP-dependent dephospho-CoA kinase, gene TON_1911, UniProt B6YW36, EC 2.7.1.237
  3'-dephospho-CoA + GTP = GDP + CoA + H(+) [RHEA:61156]
  Function: Catalyzes the GTP-dependent phosphorylation of the 3'-hydroxyl group of dephosphocoenzyme A to form coenzyme A (CoA).
  Evidence for the pathway: by sequence model

Pathway: coenzyme A biosynthesis (cofactor biosynthesis) in Thermococcus onnurineus (strain NA1).
